Organism: Homo sapiens
Source: CORUM
Cell line: HeLa cells
Purification: coimmunoprecipitation; mass spectrometry studies of complexes
Reference: PMID 23394947

Subunits (2):
- WDR11 (WD repeat domain 11): WD repeat-containing protein 11
- C17orf75 (chromosome 17 open reading frame 75): Protein Njmu-R1

Complex: SRI complex
Synonyms: Sensitization-to-ricin complex
Functions: autophagy; toxin catabolic process
